Organism: Arabidopsis thaliana
Source: AraCyc PMN 17

Reactions in order:
1. H2O + 3-phospho-D-glycerate => D-glycerate + phosphate (EC 3.1.3.38)
   no enzyme is linked to this step in the database
2. D-glycerate + NAD(P)+ <=> 3-hydroxypyruvate + NAD(P)H + H+ (EC 1.1.1.81)
   enzyme: hydroxypyruvate reductase, encoded by AT1G79870; inhibited by oxalate, 2-hydroxymalonate; evidence: PMID 9177031. Note: Three isoforms of glycerate dehydrogenase/hydroxypyruvate reductases (HPRs) are present in the peroxisomes (HPR1) [PMID 9177031], the cytosol (HPR2) [PMID 3548703, 3281657, 16667010, 2039466, 18952776], and also in plastids (HPR3) [PMID 16666441, 21205613]. The cytosolic HPR2 preferentially uses NADPH over NADH [PMID 3281657, 16653027]. In contrast to HPR1, HPR2 is inhibited by oxalate, tartronate and phosphohydroxypyruvate [PMID 16667783, 2039466, 21205613]. It is also inhibited by supraoptimal concentrations of hydroxypyruvate [PMID 3281657, 16653027], which may be important in regulation of serine biosynthesis when photorespiration is active. The pool of cytosolic (R)-glycerate used by HPR2 may also serve as substrate for a cytosolic isozyme of EC 2.7.1.31, glycerate 3-kinase [PMID 29129375]. The combined activity of the two enzymes constitutes a cytoplasmic bypass of photorespiration, as the product 3-phospho-D-glycerate will enter glycolysis in the cytosol rather than the Calvin cycle in the chloroplasts.
   enzyme: hydroxypyruvate reductase, encoded by AT3G25530, AT1G72190, AT2G45630, AT5G28310
   enzyme: hydroxypyruvate reductase, encoded by AT1G68010; located in peroxisome, chloroplast
   enzyme: hydroxypyruvate reductase, encoded by AT1G12550; evidence: PMID 9177031, 16666441, 21205613. Note: Three isoforms of glycerate dehydrogenase/hydroxypyruvate reductases (HPRs) are present in the peroxisomes (HPR1) [PMID 9177031], the cytosol (HPR2) [PMID 3548703, 3281657, 16667010, 2039466, 18952776], and also in plastids (HPR3) [PMID 16666441, 21205613]. A minor HPR activity (up to 10%) associated with the chloroplast fraction of pea protoplasts was reported already in 1988 [PMID 16666441]. However, the enzyme was identified only in 2011 from Arabidopsis [PMID 21205613]. The deletion of HPR3 by T-DNA insertion mutagenesis results in slightly altered leaf concentrations of the photorespiratory intermediates hydroxypyruvate, (R)-glycerate, and glycine, indicating a disrupted photorespiratory flux, but not in visible alteration of the phenotype. However a triple mutant in HPR1, HPR2, and HPR3 does show increased growth retardation, decreased photochemical efficiency, and reduced oxygen-dependent gas exchange compared with an HPR1/HPR2 double mutant. HPR3 is active with hydroxypyruvate and even more with glyoxylate, and is located in the cholroplasts [PMID 21205613].
3. 3-hydroxypyruvate + glycine <=> glyoxylate + L-serine (EC 2.6.1.45)
   enzyme: Serine--glyoxylate aminotransferase, encoded by AGT1 (AT2G13360.1). Note: In Arabidopsis, the donor for aminotransfer can either be a serine or a glutamate [PMID 11154287]. Serine:glyoxylate aminotransferase encoded by AGT1 is a homodimer. The purified recombinant protein has the highest activity with the serine:glyoxylate transamination. It also catalyzed alanine:glyoxylate transamination and serine:pyruvate transamination with much lower specific activity.
4. L-alanine + 3-hydroxypyruvate <=> pyruvate + L-serine (EC 2.6.1.51)
   enzyme: β-alanine aminotransferase, encoded by AT3G08860; evidence: PMID 19413687. Note: The activity of this enzyme has not been demonstrated in vivo or in vitro but based on the protein sequence and the co-expression of transcripts of AT3G08860 with transcripts for other genes encoding other enzymes known to be involved in uracil degradation I (reductive), this protein is hypothesized to act as a β-alanine aminotransferase [PMID 19413687].
   enzyme: serine--pyruvate transaminase, encoded by AT2G38400
   follows step 2

Genes (10): AT1G79870, GLYR1, HPR, HPR3, AT1G72190, AT2G45630, AT5G28310, AGT, PYD4, AGT3

The pathway described above is: L-serine biosynthesis II

Identifier: PWY-8011
Pathway class: L-serine Biosynthesis
Linked pathways: 3-phospho-D-glycerate -> glycolysis IV
References: PMID 29593770, 10970181, 9177031, 21205613, 23098902, 13385257, 4315933

Summary:
General Background L-serine biosynthesis is a major metabolic pathway in many organisms. Its end product, L-serine, is not only used in protein synthesis, but also as a precursor for the biosynthesis of glycine, cysteine, tryptophan, and phospholipids. In addition, it directly or indirectly serves as a source of one-carbon units for the biosynthesis of various compounds. Three different L-serine biosynthetic pathways operate in plants. The best studied pathway occurs in relation to photorespiration, where serine is formed from two molecules of glycine. Another pathway, which operates in plastids and forms 3-phosphooxypyruvate as an intermediate, is described in L-serine biosynthesis I. The third pathway, described here, is initiated in the cytosol and involves a (R)-glycerate intermediate. Sbout This Pathway The glycerate–serine pathway is initiated in the cytosol by the enzyme EC 3.1.3.38, 3-phosphoglycerate phosphatase (PGA phosphatase). This enzyme, which has been described in 1971 [PMID 10970181], has not been studied since and the gene encoding it is not known yet. The enzyme has a broad specificity, but 3-phospho-D-glycerate is its preferred substrate. It is confined to the cytosol and is active at low pH (optimum pH 5.9). Its activity was found high in a C4 plant (sorghum), where serine formation via the photorespiratory pathway is very limited due to a low or absent photorespiration. So far PGA phosphatase has only been reported from plants. The second step of the pathway is catalyzed by isoforms of glycerate dehydrogenase/hydroxypyruvate reductases (HPRs). Three isoforms of hydroxypyruvate reductase have been described in plants - a peroxisomal form (HPR1) [PMID 9177031], a cytosolic form (HPR2) [PMID 3548703, 3281657, 16667010, 2039466, 18952776], and a plastidal form (HPR3) [PMID 16666441, 21205613]. While the cytosolic isoform is the most relevant to this cytosolic pathway, it is not impossible that the pathway occurs under certain conditions also in the peroxisome or plastid [PMID 29593770]. Enzymes catalyzing the last step of the pathway, aminotransferases that form L-serine from hydroxypyruvate, exist in the peroxisome, cytosol and plastid [PMID 21205613]. The reaction can proceed with either L-alanine (EC 2.6.1.51, serine—pyruvate transaminase) or glycine (EC 2.6.1.45, serine—glyoxylate transaminase) as the amino group donor. The Arabidopsis enzyme AGT1, which is classified as EC 2.6.1.14, asparagine—oxo-acid transaminase, can transaminate hydroxypyruvate using L-alanine, L-asparagine, glycine and other amino acids [PMID 23098902]. While the first enzyme of the pathway has so far been described only from plants, the later steps of the pathway, resulting in the production of L-serine from (R)-glycerate, have been described from animals [PMID 13385257] and bacteria [PMID 4315933].
